MNXR119207: reaction in the MetaNetX namespace

Reaction: 4-[(Z)-2-aminoethenyl]phenol + H(+) + H2O = (R)-octopamine
Mass and charge balanced.

The same reaction in each source database:
- MetaCyc RXN-15195: octopamine = 4-[(Z)-2-aminoethenyl]phenol + H2O + H+
- ModelSEED rxn40683: Octopamine = H2O + H+ + 4-[(Z)-2-aminoethenyl]phenol
